WDR45 (Homo sapiens): relations recorded in Comparative Toxicogenomics Database
Gene-to-gene relations here were derived automatically, often by joining two papers through a shared chemical. They need not mean that one gene acts on the other.

WDR45 is affected by 2-methylcholine [PMID 21179406]; Arsenic Trioxide [PMID 20458559]; CD437 [PMID 12958071]; CGP 52608 [PMID 28238834]; N(alpha)-methyl-L-tryptophan [PMID 31054353]; Selenium [PMID 19244175]; aflatoxin B1 [PMID 30157460]; atrazine [PMID 22378314]; azathioprine [PMID 22623647]; benzo[a]pyrene [PMID 19770486, 21632981, 27901495, 34332006]; benzo[a]pyrene diol epoxide I [PMID 19150397]; bisphenol A [PMID 25181051, 29275510, 30903817]; cobalt dichloride [PMID 19376846]; copper(II) sulfate [PMID 19549813]; cyclosporin A [PMID 20106945, 25562108, 27989131]; ethyl methanesulfonate [PMID 23649840]; methyl methanesulfonate [PMID 23649840]; ozone [PMID 35430440]; sunitinib [PMID 31533062]; thapsigargin [PMID 22378314]; tunicamycin [PMID 22378314, 29453283]; urethane [PMID 28818685]; valproic acid [PMID 17963808, 25979313].
WDR45 is in a complex with RORA.